Pathway: pyridoxal 5'-phosphate biosynthesis
Organism: Methanococcus vannielii (strain ATCC 35089 / DSM 1224 / JCM 13029 / OCM 148 / SB)

Class: Cofactor biosynthesis

Member: Pyridoxal 5'-phosphate synthase subunit PdxS, gene pdxS (Mevan_1113), UniProt A6UR91, EC 4.3.3.6
  aldehydo-D-ribose 5-phosphate + D-glyceraldehyde 3-phosphate + L-glutamine = pyridoxal 5'-phosphate + L-glutamate + phosphate + 3 H2O + H(+) [RHEA:31507]
  Function: Catalyzes the formation of pyridoxal 5'-phosphate from ribose 5-phosphate (RBP), glyceraldehyde 3-phosphate (G3P) and ammonia. The ammonia is provided by the PdxT subunit. Can also use ribulose 5-phosphate and dihydroxyacetone phosphate as substrates, resulting from enzyme-catalyzed isomerization of RBP and G3P, respectively.
  Evidence for the pathway: by sequence model
Member: Pyridoxal 5'-phosphate synthase subunit PdxT, gene pdxT (Mevan_0956), UniProt A6UQT7, EC 4.3.3.6, 3.5.1.2
  aldehydo-D-ribose 5-phosphate + D-glyceraldehyde 3-phosphate + L-glutamine = pyridoxal 5'-phosphate + L-glutamate + phosphate + 3 H2O + H(+) [RHEA:31507]
  L-glutamine + H2O = L-glutamate + NH4(+) [RHEA:15889]
  Function: Catalyzes the hydrolysis of glutamine to glutamate and ammonia as part of the biosynthesis of pyridoxal 5'-phosphate. The resulting ammonia molecule is channeled to the active site of PdxS.
  Evidence for the pathway: by sequence model
